Organism: Mus musculus
Source: UbiBrowser, known E3 ligase substrates

Substrates (1):
- Trp53 (transformation related protein 53): PMID 22199232

E3 family: F-box
E3 ubiquitin ligase: Fbxo11 (F-box protein 11)
